Ortholog: BTB/POZ domain-containing protein 1/2
KEGG ortholog K10477
Symbol: BTBD1_2

Functional classification:
  KEGG Orthology (KO) > Brite Hierarchies > Protein families: genetic information processing > Ubiquitin system
  Ubiquitin system > Ubiquitin ligases (E3) > Multi subunit Ring-finger type E3 > Cul3 complex > Adoptor and target recognizing subunit (BTB)

Genes in model organisms:
  Homo sapiens (human): BTBD1, BTBD2
  Mus musculus (house mouse): Btbd2, Btbd1
  Caenorhabditis elegans (nematode): tag-30
  Rattus norvegicus (rat): Btbd1, Btbd2
  Danio rerio (zebrafish): btbd2b, btbd2a

References:
  Pisani DF et al. Involvement of BTBD1 in mesenchymal differentiation. Exp Cell Res 313:2417-26 (2007) PMID:17462629
  Furukawa M et al. Targeting of protein ubiquitination by BTB-Cullin 3-Roc1 ubiquitin ligases. Nat Cell Biol 5:1001-7 (2003) PMID:14528312
